Regulon: T-box(Gly) regulon
Species: Leuconostoc mesenteroides subsp. mesenteroides ATCC 8293
Database: RegPrecise 3
Biological process: Amino acid metabolism
Effector: Gly-tRNA
Regulator family: RF00230
Regulog: T-box(Gly) - Lactobacillaceae
Regulator type: RNA regulatory element
Size: 2 genes in 1 operons
Method: comparative genomics reconstruction; positions are relative to the first gene's start codon

Regulated operons:
Operon glyQ-glyS
  Element: AATTTAATTGTTAAA... at -322 (score 34.8)
  glyQ (LEUM_1194): Glycyl-tRNA synthetase alpha chain (EC 6.1.1.14)
  glyS (LEUM_1193): Glycyl-tRNA synthetase beta chain (EC 6.1.1.14)
